Drug: Pneumococcal 10-valent conjugate vaccine
KEGG drug D10601
Also called: Synflorix (TN)

Efficacy
Active immunization (pneumococcal)

Classification
Anatomical Therapeutic Chemical (ATC) classification > J ANTIINFECTIVES FOR SYSTEMIC USE > J07 VACCINES > J07A BACTERIAL VACCINES > J07AL Pneumococcal vaccines > J07AL52 Pneumococcus purified polysaccharides antigen and Haemophilus influenzae, conjugated

Comment
ATC code: J07AL52

Cross-references
PubChem: 254741563
